Pathway enrichment analysis of differentially methylated genes (n = 996) in pancreatic ductal adenocarcinoma
Calcium Signaling Alterations Caused by Epigenetic Mechanisms in Pancreatic Cancer: From Early Markers to Prognostic Impact. Cleandra Gregório, et al. Cancers (Basel). 2020 Jul;12(7):1735. PMC7407273, F2

Pathway enrichment analysis of differentially methylated genes (n = 996) in pancreatic ductal adenocarcinoma. (a) Functional enrichment of the hypermethylated (n = 611) and hypomethylated genes (n = 385) annotated from the differentially methylated probes (DMPs); (b) interactions between the enriched pathways evidencing the number of shared differentially methylated genes. The pathways in red and green are those enriched for hyper- and hypomethylated genes, respectively, and those in lilac are enriched for both methylation profiles.

Possible Homo sapiens genes, matched automatically to the figure's text: MAPK1, MAPK3, MAPK11, MAPK12, MAPK13, MAPK14, MAPK8, MAPK9, MAPK10, ACTA1, ACTA2, ACTB, ACTC1, ACTG1, ACTG2, RASA1, RGS6, RAP1A, RABGEF1, TERF2IP, RAP1B, GNRH1, GNRH2, GNA12, GRN
